Pathway figure: Human Immunodeficiency Virus Misdiagnosis in a Patient Presenting with Clinical Features of AIDS in Malawi: A Case Report
Paper: Human Immunodeficiency Virus Misdiagnosis in a Patient Presenting with Clinical Features of AIDS in Malawi: A Case Report. Mictum Miggo, et al. Malawi Med J. 2025 Dec;37(4). PMC12976445, F3

Caption: HIV, Syphilis and Hepatitis B testing pathway
